autoinducer AI-2 biosynthesis I

Source: MetaCyc pathway diagram

Processes:
1. H2O + SAH => S-ribosyl-L-homocysteine + adenine
   catalysed by: MtnN; MqnB; Mtn (inhibited by 5'-methylthiotubercidin, formycin A, 5'-ethylthioadenosine, S-tubercidinylhomocysteine, 5'-n-propylthioadenosine, 5'-methylthioformycin, 5'-chloroformycin, S-formycinylhomocysteine)
2. S-ribosyl-L-homocysteine => AI-2 + L-homocysteine
   catalysed by: LuxS
3. AI-2 => (2R,4S)-2-methyl-2,4-dihydroxydihydrofuran-3-one
4. (2R,4S)-2-methyl-2,4-dihydroxydihydrofuran-3-one + H2O => (2R,4S)-2-methyl-2,3,3,4-tetrahydroxytetrahydrofuran
5. a demethylated methyl donor + SAM => SAH + a methylated methyl donor + H+

Identifier: PWY-6153
